gibberellin 2beta-dioxygenase
Rhea reaction RHEA:15005

Enzyme classification: EC 1.14.11.13, gibberellin 2beta-dioxygenase
Equation: gibberellin A1 + 2-oxoglutarate + O2 = gibberellin A8 + succinate + CO2
Participants:
- gibberellin A1 [gibberellin A1(1−)]: CHEBI:58524; formula C19H23O6, charge -1; SMILES C=C1C[C@]23C[C@@]1(O)CC[C@H]2[C@@]12CC[C@H](O)[C@@](C)(C(=O)O1)[C@H]2[C@@H]3C(=O)[O-]
- 2-oxoglutarate [2-oxoglutarate(2−)]: CHEBI:16810; formula C5H4O5, charge -2; SMILES O=C([O-])CCC(=O)C(=O)[O-]
- O2 [dioxygen]: CHEBI:15379; formula O2, charge 0; SMILES O=O
- gibberellin A8 [gibberellin A8(1−)]: CHEBI:58594; formula C19H23O7, charge -1; SMILES C=C1C[C@]23C[C@@]1(O)CC[C@H]2[C@@]12C[C@H](O)[C@H](O)[C@@](C)(C(=O)O1)[C@H]2[C@@H]3C(=O)[O-]
- succinate [succinate(2−)]: CHEBI:30031; formula C4H4O4, charge -2; SMILES O=C([O-])CCC(=O)[O-]
- CO2 [carbon dioxide]: CHEBI:16526; formula CO2, charge 0; SMILES O=C=O
Reaction SMILES (left to right): [H][C@@]12CC[C@]3(O)C[C@]1(CC3=C)[C@@H](C(=O)[O-])[C@@]1([H])[C@@]23CC[C@H](O)[C@@]1(C)C(=O)O3.O=C([O-])CCC(=O)C(=O)[O-].O=O>>[H][C@@]12CC[C@]3(O)C[C@]1(CC3=C)[C@@H](C(=O)[O-])[C@@]1([H])[C@@]23C[C@H](O)[C@H](O)[C@@]1(C)C(=O)O3.O=C([O-])CCC(=O)[O-].O=C=O
Status: approved, chemically balanced.
Gene Ontology function: GO:0045543 gibberellin 2-beta-dioxygenase activity
Cross-references: MetaCyc RXN-115; KEGG R03008

Enzymes curated in Swiss-Prot (15 proteins, 4 organisms):
- Oryza sativa subsp. japonica (Rice): GA2OX1, Gibberellin 2-beta-dioxygenase 1 (Q5W726; experimental; PMID:11244129); GA2OX2, Gibberellin 2-beta-dioxygenase 2 (Q5ZA21; curator inference); GA2OX6, Gibberellin 2-beta-dioxygenase 6 (Q7XP65; experimental; PMID:18952778); GA2OX5, Gibberellin 2-beta-dioxygenase 5 (Q8LGZ9; experimental; PMID:18952778); GA2OX3, Gibberellin 2-beta-dioxygenase 3 (Q8S0S6; experimental; PMID:12736788)
- Arabidopsis thaliana (Mouse-ear cress): GA2OX8, Gibberellin 2-beta-dioxygenase 8 (O49561); GA2OX3, Gibberellin 2-beta-dioxygenase 3 (O64692); GA2OX1, Gibberellin 2-beta-dioxygenase 1 (Q8LEA2); GA2OX7, Gibberellin 2-beta-dioxygenase 7 (Q9C6I4); GA2OX4, Gibberellin 2-beta-dioxygenase 4 (Q9C7Z1); GA2OX6, Gibberellin 2-beta-dioxygenase 6 (Q9FZ21); GA2OX2, Gibberellin 2-beta-dioxygenase 2 (Q9XFR9)
- Phaseolus coccineus (Scarlet runner bean) (Phaseolus multiflorus): GA2OX1, Gibberellin 2-beta-dioxygenase (Q9XG83)
- Pisum sativum (Garden pea) (Lathyrus oleraceus): GA2OX1, Gibberellin 2-beta-dioxygenase 1 (Q9SQ80); GA2OX2, Gibberellin 2-beta-dioxygenase 2 (Q9XHM5)

Literature: PMID:10200325, PMID:18805991
